salubrinal
Homo sapiens, Comparative Toxicogenomics Database, MeSH C496827

Salubrinal results in increased expression of mRNA:
- ATF3, DDIT3 (PMID 23690448)

Salubrinal results in increased expression of protein:
- ATF4 (PMID 21809093)
- PPP1R15A (PMID 23690448)

Salubrinal results in increased expression of protein modified form:
- EIF2A (PMID 27613715)
- EIF2S1 (PMID 25950987)

Salubrinal results in increased phosphorylation of protein:
- EIF2A (PMID 20929985)
- EIF2S1 (PMID 21809093)

Salubrinal results in decreased expression of mRNA:
- CXCL5 (PMID 29053414)

Salubrinal affects the susceptibility to protein:
- MAP3K5 (PMID 20929985)

Interactions in context:
- [salubrinal co-treated with EPO protein] results in decreased expression of ATF4 protein (PMID 23690448)
- salubrinal inhibits the reaction [2,3,5-trichloro-6-phenyl-(1,4)benzoquinone results in increased expression of ATF4 protein] (PMID 25950987)
- salubrinal inhibits the reaction [4-Quinolones analog inhibits the reaction [Glucose deficiency results in increased expression of ATF4 protein]] (PMID 31022492)
- salubrinal promotes the reaction [T-2 Toxin results in increased expression of ATF4 protein] (PMID 34673134)
- salubrinal inhibits the reaction [alpha-Tocopherol analog results in decreased expression of BCL2 protein] (PMID 20686688)
- salubrinal inhibits the reaction [Cadmium Chloride results in increased expression of BECN1 protein] (PMID 33127495)
- salubrinal promotes the reaction [MAP3K5 protein results in increased expression of BECN1 protein] (PMID 20929985)
- salubrinal promotes the reaction [[Paraquat co-treated with MAP3K5 protein] results in increased expression of BECN1 protein] (PMID 20929985)
- salubrinal inhibits the reaction [Cadmium Chloride results in increased expression of BNIP3 protein] (PMID 33127495)
- salubrinal inhibits the reaction [T-2 Toxin results in increased expression of CASP12 mRNA] (PMID 34673134)
- salubrinal inhibits the reaction [T-2 Toxin results in increased expression of CASP12 protein] (PMID 34673134)
- salubrinal inhibits the reaction [Cadmium Chloride results in increased cleavage of CASP3 protein] (PMID 21809093)
- salubrinal inhibits the reaction [MAP3K5 protein results in increased activity of CASP3 protein] (PMID 20929985)
- salubrinal inhibits the reaction [Paraquat results in increased activity of CASP3 protein] (PMID 19735704, 20929985, 28986289)
- salubrinal inhibits the reaction [MAP3K5 protein affects the localization of CYCS protein] (PMID 20929985)
- salubrinal inhibits the reaction [Paraquat affects the localization of CYCS protein] (PMID 20929985)
- EIF2S1 protein promotes the reaction [salubrinal inhibits the reaction [Paraquat results in increased expression of DDIT3 protein]] (PMID 28986289)
- salubrinal inhibits the reaction [2,3,5-trichloro-6-phenyl-(1,4)benzoquinone results in increased expression of DDIT3 protein] (PMID 25950987)
- salubrinal inhibits the reaction [alpha-Tocopherol analog results in increased expression of DDIT3 protein] (PMID 20686688)
- salubrinal inhibits the reaction [Cadmium Chloride results in increased expression of DDIT3 protein] (PMID 21809093)
- salubrinal inhibits the reaction [Paraquat results in increased expression of DDIT3 protein] (PMID 19735704, 28986289)
- salubrinal inhibits the reaction [T-2 Toxin results in increased expression of DDIT3 mRNA] (PMID 34673134)
- salubrinal inhibits the reaction [T-2 Toxin results in increased expression of DDIT3 protein] (PMID 34673134)
- salubrinal inhibits the reaction [Paraquat results in increased expression of EDEM1 protein] (PMID 19735704)
- salubrinal inhibits the reaction [alpha-Tocopherol analog results in increased phosphorylation of EIF2A protein] (PMID 20686688)
- salubrinal inhibits the reaction [EIF2A protein results in decreased susceptibility to nonivamide] (PMID 17332266)
- EIF2S1 protein promotes the reaction [salubrinal inhibits the reaction [Paraquat results in increased expression of HSPA5 protein]] (PMID 28986289)
- [salubrinal co-treated with EPO protein] results in increased phosphorylation of EIF2S1 protein (PMID 23690448)
- salubrinal inhibits the reaction [4-Quinolones analog inhibits the reaction [Glucose deficiency results in increased phosphorylation of EIF2S1 protein]] (PMID 31022492)
- salubrinal promotes the reaction [Cadmium Chloride results in increased phosphorylation of EIF2S1 protein] (PMID 21809093)
- salubrinal promotes the reaction [Paraquat results in increased expression of EIF2S1 protein modified form] (PMID 28986289)
- [salubrinal results in decreased activity of EIF2S1 protein] which results in decreased susceptibility to decamethrin (PMID 21555338)
- salubrinal results in increased phosphorylation of and results in decreased activity of EIF2S1 protein (PMID 25170120)
- salubrinal inhibits the reaction [Cadmium Chloride results in increased expression of FOXO3 protein] (PMID 33127495)
- salubrinal inhibits the reaction [Isoniazid results in increased expression of HMOX1 mRNA] (PMID 40015660)
- salubrinal inhibits the reaction [4-Quinolones analog inhibits the reaction [Glucose deficiency results in increased expression of HSPA5 protein]] (PMID 31022492)
- salubrinal inhibits the reaction [Paraquat results in increased expression of HSPA5 protein] (PMID 19735704, 28986289)
- salubrinal inhibits the reaction [T-2 Toxin results in increased expression of HSPA5 mRNA] (PMID 34673134)
- salubrinal inhibits the reaction [T-2 Toxin results in increased expression of HSPA5 protein] (PMID 34673134)
- salubrinal affects the susceptibility to [Paraquat co-treated with MAP3K5 protein] (PMID 20929985)
- salubrinal inhibits the reaction [Paraquat results in increased phosphorylation of and results in increased activity of MAP3K5 protein] (PMID 19735704)
- salubrinal promotes the reaction [MAP3K5 protein results in increased degradation of SQSTM1 protein] (PMID 20929985)
- salubrinal promotes the reaction [[Paraquat co-treated with MAP3K5 protein] results in increased degradation of SQSTM1 protein] (PMID 20929985)
- salubrinal inhibits the reaction [Cadmium Chloride results in increased phosphorylation of MAPK14 protein] (PMID 21809093)
- salubrinal inhibits the reaction [alpha-Tocopherol analog results in increased phosphorylation of MAPK8 protein] (PMID 20686688)
- salubrinal inhibits the reaction [Cadmium Chloride results in increased phosphorylation of MAPK8 protein] (PMID 21809093)
- salubrinal inhibits the reaction [alpha-Tocopherol analog results in increased phosphorylation of MAPK9 protein] (PMID 20686688)
- salubrinal inhibits the reaction [Cadmium Chloride results in increased cleavage of PARP1 protein] (PMID 21809093)
- salubrinal inhibits the reaction [Cyclosporine results in increased cleavage of PARP1 protein] (PMID 22155090)
- salubrinal inhibits the reaction [Cadmium Chloride results in decreased expression of SQSTM1 protein] (PMID 33127495)
- salubrinal inhibits the reaction [alpha-Tocopherol analog results in increased expression of TNFRSF10B protein] (PMID 20686688)

Effects on cell and tissue processes:
- salubrinal inhibits the reaction [bufotalin results in increased apoptotic process], in Bone and Bones, Cell Line, Tumor (PMID 25068992)
- salubrinal inhibits the reaction [Vorinostat promotes the reaction [Cisplatin results in increased apoptotic process]], in Epithelial Cells, Cell Line, Tumor (PMID 19280190)
- salubrinal inhibits the reaction [nefazodone results in increased cell death], in Hep G2 Cells (PMID 27613715)
- salubrinal inhibits the reaction [perhexiline maleate results in increased cell death], in Hep G2 Cells (PMID 33309543)
- salubrinal inhibits the reaction [beta-N-methylamino-L-alanine results in decreased cellular metabolic process], in Neurons, Cell Line, Tumor (PMID 27748814)
- salubrinal inhibits the reaction [bufotalin results in decreased cellular metabolic process], in Bone and Bones, Cell Line, Tumor (PMID 25068992)
- salubrinal inhibits the reaction [Cadmium Chloride results in decreased cellular metabolic process], in Kidney Tubules, Proximal, Epithelial Cells, Cell Line (PMID 33127495)
- salubrinal inhibits the reaction [fatostatin results in decreased cellular metabolic process], in MCF-7 Cells (PMID 30140005)
- salubrinal inhibits the reaction [T-2 Toxin results in decreased cellular metabolic process], in Chondrocytes, Cell Line, Transformed (PMID 34673134)
- salubrinal inhibits the reaction [perhexiline maleate results in increased cysteine-type endopeptidase activity], in Hep G2 Cells (PMID 33309543)
- salubrinal inhibits the reaction [fatostatin results in increased cysteine-type endopeptidase activity involved in apoptotic process], in MCF-7 Cells (PMID 30140005)
- salubrinal inhibits the reaction [fatostatin results in increased cysteine-type endopeptidase activity involved in apoptotic process], in Mammary Glands, Human, Cell Line, Tumor (PMID 30140005)
- salubrinal inhibits the reaction [nefazodone results in increased endoplasmic reticulum unfolded protein response], in Hep G2 Cells (PMID 27613715)
- salubrinal inhibits the reaction [[4-Quinolones analog co-treated with Glucose deficiency] results in increased negative regulation of cell population proliferation], in MCF-7 Cells (PMID 31022492)
- salubrinal results in increased negative regulation of cytoplasmic translational initiation, in Erythroid Cells, Cells, Cultured (PMID 25170120)
- salubrinal inhibits the reaction [Retinaldehyde results in increased positive regulation of apoptotic process], in Retinal Pigment Epithelium (PMID 25331497)
- salubrinal inhibits the reaction [[TNF protein co-treated with Carbamazepine] results in increased positive regulation of apoptotic process], in Hep G2 Cells (PMID 24752500)
- salubrinal inhibits the reaction [[TNF protein co-treated with Diclofenac] results in increased positive regulation of apoptotic process], in Hep G2 Cells (PMID 24752500)
- EIF2S1 protein promotes the reaction [salubrinal inhibits the reaction [Paraquat results in increased positive regulation of endoplasmic reticulum stress-induced intrinsic apoptotic signaling pathway]], in A549 Cells (PMID 28986289)
- salubrinal inhibits the reaction [2,3,5-trichloro-6-phenyl-(1,4)benzoquinone results in increased positive regulation of endoplasmic reticulum stress-induced intrinsic apoptotic signaling pathway], in Hep G2 Cells (PMID 25950987)
- salubrinal inhibits the reaction [Paraquat results in increased positive regulation of endoplasmic reticulum stress-induced intrinsic apoptotic signaling pathway], in A549 Cells (PMID 28986289)
- salubrinal affects protein-containing complex organization, in Erythroid Cells, Cells, Cultured (PMID 25170120)
- salubrinal inhibits the reaction [Cadmium Chloride results in increased protein lipidation], in Kidney Tubules, Proximal, Epithelial Cells, Cell Line (PMID 33127495)
- salubrinal affects regulation of hemoglobin biosynthetic process, in Erythroid Cells, Cells, Cultured (PMID 25170120)
- salubrinal inhibits the reaction [ARIH1 mutant form inhibits the reaction [Cisplatin results in decreased translation]], in Cell Line, Tumor (PMID 25624349)
